A KEGG ortholog group

[Reactions catalysed]
* Acetone + HCO3- + 2 ATP + 3 H2O <=> Acetoacetate + 2 AMP + 4 Orthophosphate (R05735)

[Functional classification]
* KEGG Orthology (KO) > Not Included in Pathway or Brite > Unclassified: metabolism > Enzymes with EC numbers
* Enzymes > 6. Ligases > 6.4  Forming carbon-carbon bonds > 6.4.1  Ligases that form carbon-carbon bonds (only sub-subclass identified to date) > 6.4.1.6  acetone carboxylase

Name of this ortholog: acetone carboxylase, gamma subunit
KEGG ortholog K10856
Symbol: acxC
EC: 6.4.1.6

[Cross-references]
* COG: COG4647
* GO: 0018710

[References]
* Sluis MK et al. Biochemical, molecular, and genetic analyses of the acetone carboxylases from Xanthobacter autotrophicus strain Py2 and Rhodobacter capsulatus strain B10. J Bacteriol 184:2969-77 (2002) PMID:12003937
